beta-L-galactose-1-phosphate phosphohydrolase
KEGG reaction R07674

Equation
beta-L-Galactose 1-phosphate + H2O <=> L-Galactose + Orthophosphate

Compounds
  H2O (C00001, H2O)
  Orthophosphate (C00009, H3PO4)
  L-Galactose (C01825, C6H12O6)
  beta-L-Galactose 1-phosphate (C15926, C6H13O9P)

Substrate-product pairs
  L-Galactose / beta-L-Galactose 1-phosphate (RC00078)

Pathways
  Ascorbate and aldarate metabolism (map00053)
  Metabolic pathways (map01100)
  Biosynthesis of secondary metabolites (map01110)
  Biosynthesis of cofactors (map01240)

Modules
  Ascorbate biosynthesis, plants, fructose-6P => ascorbate (M00114)

Enzymes
  L-galactose 1-phosphate phosphatase (EC 3.1.3.93)

Orthologs
  inositol-phosphate phosphatase / L-galactose 1-phosphate phosphatase (VTC4, K10047): Arabidopsis VTC4
  inositol-phosphate phosphatase / L-galactose 1-phosphate phosphatase / histidinol-phosphatase (IMPL2, K18649): Arabidopsis IMPL2

Cross-references
  RHEA: 26352
